POU1F1
Organism: Homo sapiens
Identifier: P28069
Protein name: Pituitary-specific positive transcription factor 1

Regulation collected from pathway and interaction resources:
1. CREBBP (Histone lysine acetyltransferase CREBBP) activates POU1F1 [HPRD, SIGNOR; PMID 9751061, 10931853]
2. LHX4 (LIM/homeobox protein Lhx4) acts on POU1F1 [HuRI, SPIKE; PMID 15998782, 18445675]
3. PITX1 (Pituitary homeobox 1) activates POU1F1 [HPRD, Lit-BM-17, SIGNOR; PMID 8755540]
4. Signalling regulators without a cited paper, each activates POU1F1: GHRH, PROP1 [Wang]
5. POU1F1 (Pituitary-specific positive transcription factor 1) induces transcription of POU1F1 [ExTRI, TRRUST, DoRothEA confidence D; PMID 10194769, 10390158, 10652292, 10980416, 11518797, 11722845, 12673394, 12792149, 15266826, 1600947, 16043966, 16189248, 16216912, 16322098, 17445765, 1972784, 2049101, 20807761, 22199144, 8297469, 8625901, 9247737, 9639565]
6. PROP1 (Homeobox protein prophet of Pit-1) induces transcription of POU1F1 [ExTRI, GEREDB, HTRI, HTRIdb, DoRothEA confidence D; PMID 17445765, 18653712, 20381582]
7. CREB1 (Cyclic AMP-responsive element-binding protein 1) induces transcription of POU1F1 [ExTRI, KEGG-MEDICUS, NTNU.Curated; PMID 1972784]
8. CTCF (Transcriptional repressor CTCF) induces transcription of POU1F1 [DoRothEA-A, ORegAnno, PAZAR, DoRothEA confidence A; PMID 22951020]
9. FOSB+JUN complex induces transcription of POU1F1 [ExTRI, NTNU.Curated; PMID 8943298]
10. FOSB+JUNB complex induces transcription of POU1F1 [ExTRI, NTNU.Curated; PMID 8943298]
11. FOSB+JUND complex induces transcription of POU1F1 [ExTRI, NTNU.Curated; PMID 8943298]
12. FOSL1+JUN complex induces transcription of POU1F1 [ExTRI, NTNU.Curated; PMID 8943298]
13. FOSL1+JUNB complex induces transcription of POU1F1 [ExTRI, NTNU.Curated; PMID 8943298]
14. FOSL1+JUND complex induces transcription of POU1F1 [ExTRI, NTNU.Curated; PMID 8943298]
15. FOSL2+JUN complex induces transcription of POU1F1 [ExTRI, NTNU.Curated; PMID 8943298]
16. FOSL2+JUNB complex induces transcription of POU1F1 [ExTRI, NTNU.Curated; PMID 8943298]
17. FOSL2+JUND complex induces transcription of POU1F1 [ExTRI, NTNU.Curated; PMID 8943298]
18. FOS+JUN complex induces transcription of POU1F1 [ExTRI, NTNU.Curated; PMID 8943298]
19. FOS+JUNB complex induces transcription of POU1F1 [ExTRI, NTNU.Curated; PMID 8943298]
20. FOS+JUND complex induces transcription of POU1F1 [ExTRI, NTNU.Curated; PMID 8943298]
21. HMGA1 (High mobility group protein HMG-I/HMG-Y) induces transcription of POU1F1 [TRRUST, DoRothEA confidence D; PMID 22199144]
22. HMGA2 (High mobility group protein HMGI-C) induces transcription of POU1F1 [TRRUST, DoRothEA confidence D; PMID 22199144]
23. JUN complex induces transcription of POU1F1 [ExTRI, NTNU.Curated; PMID 8943298]
24. JUN (Transcription factor Jun) induces transcription of POU1F1 [NTNU.Curated, RegNetwork, TRED, DoRothEA confidence D; PMID 8943298]
25. JUNB complex induces transcription of POU1F1 [ExTRI, NTNU.Curated; PMID 8943298]
26. JUNB+JUND complex induces transcription of POU1F1 [ExTRI, NTNU.Curated; PMID 8943298]
27. JUND complex induces transcription of POU1F1 [ExTRI, NTNU.Curated; PMID 8943298]
28. JUN+JUNB complex induces transcription of POU1F1 [ExTRI, NTNU.Curated; PMID 8943298]
29. JUN+JUND complex induces transcription of POU1F1 [ExTRI, NTNU.Curated; PMID 8943298]
30. LEF1 (Lymphoid enhancer-binding factor 1) represses transcription of POU1F1 [ExTRI, NTNU.Curated; PMID 20807761]
31. LHX2 (LIM/homeobox protein Lhx2) induces transcription of POU1F1 [ExTRI, TRRUST, DoRothEA confidence D; PMID 22535646]
32. LHX4 (LIM/homeobox protein Lhx4) induces transcription of POU1F1 [DoRothEA-A, GOA, SIGNOR, TFe, TRRUST, DoRothEA confidence A; PMID 15998782]
33. OTX2 (Homeobox protein OTX2) induces transcription of POU1F1 [TRRUST, DoRothEA confidence D; PMID 18628516]
34. POU2F1 (POU domain, class 2, transcription factor 1) represses transcription of POU1F1 [ExTRI, NTNU.Curated, RegNetwork, TRED, DoRothEA confidence D; PMID 8943298]
35. Transcription factors without a cited paper, each induces transcription of POU1F1: ATF2, ATF4, ATF6B, CREB3L1, CREB3L2, CREB3L3, CREB3L4 [KEGG-MEDICUS]; CREB3 [KEGG, KEGG-MEDICUS]; CREB5 [JASPAR, KEGG, KEGG-MEDICUS, DoRothEA confidence C]
36. Binding partners, no direction known: CSH1 [KEGG]; ERCC8 [KEGG]; ETS1 [HPRD, SPIKE; PMID 9032233]; GATA2 [HINT, HPRD; PMID 10367888, 16396960]

Intercellular roles and location: intracellular
SIGNOR pathways: Thyroid Hormone Metabolism